Pathway figure: USP18 negatively regulates NFKB signaling by targeting TAK1 and NEMO for deubiquitination through distinct mechanisms
Paper: USP18 negatively regulates NF-κB signaling by targeting TAK1 and NEMO for deubiquitination through distinct mechanisms. Zhifen Yang, et al. Sci Rep. 2015;5:12738. PMC4523862, F8
Candidate Homo sapiens genes, from OCR of the figure and alias matching: MYD88, TRAF6, USP18, TAB1, TAB2, TAB3

Caption: USP18 interacts with and inhibits the ubiquitination of TAK1 and NEMO in a protease-dependent or protease-independent manner, respectively (Details are as described under “Discussion”).
